Nutritional and reproductive signaling revealed by comparative gene expression analysis in Chrysopa pallens (Rambur) at different nutritional statuses
Nutritional and reproductive signaling revealed by comparative gene expression analysis in Chrysopa pallens (Rambur) at different nutritional statuses. Benfeng Han, et al. PLoS One. 2017;12(7):e0180373. PMC5500325, F7

Red and green backgrounds indicate genes that were up-, down-regulated, respectively, in fed female compared to starved female.

Candidate Homo sapiens genes, from OCR of the figure and alias matching: CA1, FAS, INS, TSC2, RHEB, BAD, MTOR, GRB2
